Organism: Nitrosomonas europaea ATCC 19718
Source: RegPrecise 3
Regulator type: Transcription factor
Regulation mode: activator
Size: 5 genes in 1 operons
Method: comparative genomics reconstruction; positions are relative to the first gene's start codon

Regulated operons:
Operon merT-merP-merC-merA-merD
  Site: ACTCCGTACATGACTACGGAAG at -63 (score 6.1)
  merT (NE0842): Mercury uptake inner membane protein
  merP (NE0841): Periplasmic mercury (+2) binding protein
  merC (NE0840): Mercury uptake inner membane protein
  merA (NE0839): Mercuric ion reductase (EC 1.16.1.1)
  merD (NE0838): Mercuric resistance operon coregulator

Regulon: MerR regulon
Biological process: Mercury resistance
Effector: Mercury ion, (Hg2+)
Regulator family: MerR
Regulator locus tag: NE0843
Regulog: MerR - Various betaproteobacteria
